Regulon: KipR regulon
Species: Bacillus subtilis subsp. subtilis str. 168
Database: RegPrecise 3
Biological process: Sporulation
Regulator family: IclR
Regulator locus tag: BSU04100
Regulog: KipR - Bacillales
Regulator type: Transcription factor
Regulation mode: repressor
Size: 7 genes in 1 operons
Method: comparative genomics reconstruction; positions are relative to the first gene's start codon

Regulated operons:
- ycsF-ycsG-ycsI-kipI-kipA-kipR-lipC. Sites: GTTCAAAAATTCGGAAT at -84 (score 4.9); GTTCCGAATTTCGGGAC at -63 (score 6). Genes: ycsF (BSU04050): Lactam utilization protein; ycsG (BSU04060): Mn2+/Fe2+ transporter, NRAMP family; ycsI (BSU04070): Hypothetical protein; kipI (BSU04080): Kinase A inhibitor; kipA (BSU04090): Putative hydrolase subunit antagonist of KipI; kipR (BSU04100): Transcriptional regulator of initiation of developmental transcription at the onset of sporulation, IclR family; lipC (BSU04110): Lipolytic enzyme located in spore coat.
